# EIF4EBP1+EIF4E

Organism: Homo sapiens

## Subunits
Eukaryotic translation initiation factor 4E-binding protein 1 (EIF4EBP1, UniProt Q13541)
Eukaryotic translation initiation factor 4E (EIF4E, UniProt P06730)

## Reactions it takes part in
Eukaryotic translation initiation factor 4E-binding protein with Phosphorylation => EIF4EBP1+EIF4E
EIF4EBP1+EIF4E => Eukaryotic translation initiation factor 4E-binding protein with Phosphorylation
EIF4EBP1+EIF4E => Translation Off
EIF4EBP1+EIF4E => [Eukaryotic translation initiation factor 4E:EIF4G complex:EIF4A1+EIF4A2]
PPP2CA + EIF4EBP1+EIF4E + MAP kinase-interacting serine/threonine-protein kinase 1 (MKNK1) => [Eukaryotic translation initiation factor 4E:EIF4G complex:EIF4A1+EIF4A2]